Reaction: Undecaprenyl diphospho N acetylglucosamine N acetylmannosamine (MNXM1094419) + CDP-glycerol (MNXM740148) = Undecaprenyl diphospho N acetylglucosamine N acetylmannosamine glycerolphosphate (MNXM1094420) + CMP (MNXM1103302)
Not balanced or not checked.
Compounds:
- Undecaprenyl diphospho N acetylglucosamine N acetylmannosamine (MNXM1094419; biggM:unagama)
- CDP-glycerol (MNXM740148; chebi:58311), C12H19N3O13P2, charge -2, SMILES NC1=NC(=O)N([C@@H]2O[C@H](COP(=O)([O-])OP(=O)([O-])OC[C@H](O)CO)[C@@H](O)[C@H]2O)C=C1
- Undecaprenyl diphospho N acetylglucosamine N acetylmannosamine glycerolphosphate (MNXM1094420; biggM:unagamagp)
- CMP (MNXM1103302; chebi:60377), C9H12N3O8P, charge -2, SMILES NC1=NC(=O)N([C@@H]2O[C@H](COP(=O)([O-])[O-])[C@@H](O)[C@H]2O)C=C1

The same reaction in each source database:
- BiGG: CMP C9H12N3O8P + H+ + Undecaprenyl diphospho N acetylglucosamine N acetylmannosamine glycerolphosphate = CDPglycerol C12H19N3O13P2 + Undecaprenyl diphospho N acetylglucosamine N acetylmannosamine

Names: CDP glycerol glycerophosphotransferase

Source identifiers: BiGG CGPT
MetaNetX MNXR155219
